2-amino-6-[1-hydroxyethyl]-7-methyl-7,8-dihydropterin (cpd34981) in ModelSEED biochemistry

formula C9H13N5O2, charge 0, mass 223.234; SMILES C[C@@H]1Nc2[nH]c(=N)[nH]c(=O)c2N=C1[C@@H](C)O; InChIKey GHRBCDHNYSUFRN-IUYQGCFVSA-N

Synonyms: 6-[1-hydroxyethyl]-7-methyl-7,8-dihydropterin

MetaCyc CPD-16953

Formed in:
- 2 S-Adenosyl-L-methionine + 6-hydroxymethyl dihydropterin + 2 5,10-Methylenetetrahydromethanopterin + Donor-H2 + 2 Lact-Coa <=> 2 L-Methionine + 2 5'-Deoxyadenosine + 2 7,8-Dihydromethanopterin + Acceptor + 2 Inactive-lactyl-Coa-dehydratases + 2-amino-6-[1-hydroxyethyl]-7-methyl-7,8-dihydropterin (rxn44185)
Consumed in:
- ATP + 2-amino-6-[1-hydroxyethyl]-7-methyl-7,8-dihydropterin <=> AMP + H+ + [1-(2-amino-7-methyl-4-oxo-7,8-dihydro-3H-pteridin-6-yl)]ethyl diphosphate (rxn45543)